C-Terminal Tyrosine Residue Modifications Modulate the Protective Phosphorylation of Serine 129 of Alpha-Synuclein in a Yeast Model of Parkinson's Disease
C-Terminal Tyrosine Residue Modifications Modulate the Protective Phosphorylation of Serine 129 of α-Synuclein in a Yeast Model of Parkinson's Disease. Alexandra Kleinknecht, et al. PLoS Genet. 2016 Jun;12(6):e1006098. PMC4920419, F14

Enhanced intracellular nitrative stress increases the protein nitration level and influences yeast growth and aggregation. The nitration of tyrosine residues acts as trigger for αSyn and A30P toxicity. Wild-type αSyn, which is highly nitrated, inhibits growth and shows a high aggregation rate. A30P is weakly nitrated and therefore, does not inhibit yeast growth and has a low aggregation propensity. Yhb1 and its human homolog NGB protect the cells against accumulation of nitrative species and diminish the aggregate formation. Di-tyrosine crosslinked dimers are formed in reverse correlation to cytotoxicity and do not depend on Yhb1. A30P forms twice as many dimers as the toxic αSyn variant, suggesting that the di-tyrosine crosslinked dimers are not toxic species and are presumably part of a cellular detoxification pathway, sequestering the protein off-pathway of αSyn nucleation. The C-terminal tyrosine modifications have dual effect on the toxicity of the protein. Y133, which is nitrated and phosphorylated, is required for the protective phosphorylation at S129 and for the autophagy degradation of αSyn aggregates. Non-modified Y133 promotes the proteasomal degradation of αSyn aggregates. N: nitration; P: phosphorylation.
